Ppp3ca (MGI:MGI:107164)
Organism: Mus musculus
Type: Gene Ontology causal activity model

Annotated activities:
- Ppp3ca acts causally upstream of or within dephosphorylation [direct assay: PMID 12574411]
- Ppp3ca acts causally upstream of or within protein dephosphorylation (input Tfeb) [RNAi: PMID 31637311]
- Ppp3ca acts causally upstream of or within modulation of chemical synaptic transmission [mutant phenotype: PMID 15590926]
- Ppp3ca acts causally upstream of or within excitatory postsynaptic potential (occurs in pyramidal neuron; occurs in hippocampus CA3) [genetic interaction: PMID 17428973]
- Ppp3ca acts causally upstream of or within protein import into nucleus (input Tfeb) [RNAi: PMID 31637311]
- Ppp3ca acts causally upstream of or within protein dephosphorylation [mutant phenotype: PMID 19560418]
- Ppp3ca acts causally upstream of or within negative regulation of dendrite morphogenesis [mutant phenotype: PMID 23407945]
- Ppp3ca acts causally upstream of or within skeletal muscle fiber development [mutant phenotype: PMID 16024798]
- Ppp3ca acts causally upstream of or within calcineurin-NFAT signaling cascade [direct assay: PMID 9017603]
- Ppp3ca acts causally upstream of or within multicellular organismal response to stress [direct assay: PMID 11782539]
- Ppp3ca acts causally upstream of or within G1/S transition of mitotic cell cycle [mutant phenotype: PMID 12660151]
- Ppp3ca acts causally upstream of or within negative regulation of chromatin binding [mutant phenotype: PMID 23407945]
- Ppp3ca acts causally upstream of or within protein import into nucleus [direct assay: PMID 11782539]
- Ppp3ca acts causally upstream of or within calcium-mediated signaling [genetic interaction: PMID 19560418]
- Ppp3ca acts causally upstream of or within obsolete positive regulation of DNA-binding transcription factor activity [direct assay: PMID 23261540]
- Ppp3ca acts causally upstream of or within calcium ion transport [mutant phenotype: PMID 12660151]
- Ppp3ca acts causally upstream of or within transition between fast and slow fiber (occurs in cell of skeletal muscle; occurs in hindlimb musculature) [direct assay: PMID 21427212]
- Ppp3ca acts causally upstream of or within calcineurin-NFAT signaling cascade (occurs in endocardial cell) [mutant phenotype: PMID 9515964]
- Ppp3ca acts causally upstream of or within cardiac muscle hypertrophy in response to stress [genetic interaction: PMID 12370307]
- Ppp3ca acts causally upstream of or within positive regulation of transcription by RNA polymerase II (input Utrn) [direct assay: PMID 12808150]
- Ppp3ca acts causally upstream of or within positive regulation of transcription by RNA polymerase II (input Igf1) [genetic interaction: PMID 17229811]
- Ppp3ca has phosphoprotein phosphatase activity [direct assay: PMID 16024798]
- Ppp3ca has protein binding; input Csrp3 [physical interaction: PMID 15665106]
- Ppp3ca has protein binding; input Mapt [physical interaction: PMID 18639592]
- Ppp3ca has protein binding; input Gabra1 [physical interaction: PMID 12574411]
- Ppp3ca has protein binding; input Bcl2; occurs in brain [physical interaction: PMID 12617961]
- Ppp3ca has protein binding; input Itpr1; occurs in brain [physical interaction: PMID 12617961]
- Ppp3ca has protein binding; input Gabrg2 [physical interaction: PMID 12574411]
- Ppp3ca has protein binding; input Gabrb2 [physical interaction: PMID 12574411]
- Ppp3ca has protein binding; input Ksr2 [physical interaction: PMID 19560418]
- Ppp3ca has protein binding [physical interaction: PMID 21427212]
Other statements:
- Ppp3ca (located in Z disc) [direct assay: PMID 15665106]
- Ppp3ca (located in cytosol (part of brain)) [direct assay: PMID 12617961]
- Ppp3ca (located in mitochondrion (part of brain)) [direct assay: PMID 12617961]
- Ppp3ca (located in nucleus (part of brain)) [direct assay: PMID 12617961]
- Ppp3ca (part of calcineurin complex (part of brain)) [direct assay: PMID 12617961]